Automatic matches of the figure's words to Homo sapiens gene names (unchecked): NOX1, NOX3, NOX5, DUOX1, DUOX2, SOD1, SOD3, SOD2, CAT, NOX4
Automatic matches of the figure's words to Mus musculus gene names (unchecked): Nox1, Nox3, Duox1, Duox2, Sod1, Sod3, Sod2, Cat, oh, Loh2, Nox4

Caption: Reactive oxygen species (ROS) metabolism. A. ROS generation: Cellular ROS is generated by 5 pathways. 1) Superoxide generation: O2•- is derived from oxygen (O2) after receiving an electron from various oxidases or from mitochondrial electron transport chain (ETC). 2) Reactive nitrogen species generation: O2•- reacts with nitric oxide (NO•) to form peroxynitrite (ONOO−). At physiological pH (pKa = 6.8), ONOO− is in equilibrium with peroxynitrous acid (ONOOH). In the aqueous phase, ONOO− rapidly reacts with carbon dioxide (CO2) to generate carbonate radical anion (CO3•-) and nitrogen dioxide (NO2•). In the hydrophobic phase, ONOOH can undergo homolytic fission to generate hydroxyl radical (OH•-) and NO2•. 3) Hydrogen peroxide generation: O2•- is dismutated spontaneously or by superoxide dismutase (SOD) into H2O2. NOX4 and DOX1/2 can also dismutate O2 directly to H2O2. 4) Hydroxyl radical generation: OH•- can be derived from ONOOH as described in pathway 2. It can also be generated from H2O2 through Haber–Weiss reaction in the presence of transition metals, such as Fe2+, Cu2+, Zn2+. H2O2 can be converted to hypochlorous acid (HOCl) by myeloperoxidase (MPO), and then react with O2•- to form OH•. 5) Lipid radical generation: Lipid peroxidation is usually initiated by OH•- abstracting an allylic hydrogen (H) from unsaturated lipid and forming the carbon-centered lipid radical (L•). Generated L• then rapidly reacts with O [] to form a lipid peroxyl radical (LOO•), which abstracts a H from another unsaturated lipid (LH) molecule to form lipid hydroperoxide (LOOH). B. ROS clearance: There are five major ROS clearance pathways, including I) Superoxide dismutation: Two O2•- can be converted to one H2O2 and O2 by SOD1-3. Ⅱ) Hydrogen peroxide decomposition: Two H2O2 molecules can be decomposed by catalase (CAT) into H2O and O2. Ⅲ) Glutathione redox cycle: H2O2 can be reduced by glutathione peroxidase (GPX) or Peroxiredoxin (PRDX)1/4/6 isoforms into H2O using GSH as the electron donor. Oxidized GSSG will be reduced back to GSH by glutathione reductase (GSR) after receiving a H from NADPH. GPX can also reduce LOOH to become LOH. Ⅳ) Thioredoxin redox cycle: H2O2 can also be reduced by PRDX1-5 into H2O using reduced Thioredoxin (TrxR) as an electron donor. Oxidized Thioredoxin (TrxO) will be reduced back to TrxR by Thioredoxin reductase (TR). Ⅴ) glutathione-S-transferase detoxification: Some electrophilic compounds, such as xenobiotics, can be conjugated with GSH by glutathione-S-transferase (GST) forming Glutathione conjugates (GSX). Abbreviation: Arg, l-arginine; CAT, Catalase; DUOX1/2, Dual oxidase1/2; DHFR, Dihydrofolate reductase; eNOS, Endothelial nitric oxide synthase; ETC, Electron transport chain; GPX, glutathione peroxidase; GSH, Glutathione; GSSG, Glutathione disulfide; GSR, glutathione reductase; G6PD, Glucose-6-phosphate dehydrogenase; GST, glutathione-S-transferase; GSX, Glutathione conjugates; H•, Hydrogen atom; H+, Hydrogen cation; HOCl, Hypochlorous acid; LH, Unsaturated lipid; L•, Lipid radical; LOO•, Lipid peroxyl radical; LOOH, Lipid peroxide; MPO, Myeloperoxidase; Mt, Mitochondria; NADP+, Nicotinamide adenine dinucleotide phosphate; NOS, Nitric oxide synthase; NOX1-5, NADPH oxidase complex1-5; ONOO-, Peroxynitrite; PRDX, Peroxiredoxin; RNS, Reactive nitrogen species; ROS, Reactive oxygen species; SOD, superoxide dismutase; TR, Thioredoxin reductase; TrxR, Reduced Thioredoxin; TrxO, Oxidized Thioredoxin; U-eNOS, uncoupled endothelial nitric oxide synthase; XO, xanthine oxidase.
Paper: Biochemical basis and metabolic interplay of redox regulation. Lixiao Zhang, et al. Redox Biol. 2019 Sep;26:101284. PMC6831867, F1
Pathway figure: Reactive oxygen species (ROS) metabolism
